A KEGG ortholog group

Functional classification:
- KEGG Orthology (KO) > Brite Hierarchies > Protein families: genetic information processing > Ubiquitin system
- Ubiquitin system > Ubiquitin ligases (E3) > Single Ring-finger type E3 > TRIM/RBCC proteins

Name of this ortholog: tripartite motif-containing protein 66
KEGG ortholog K12032
Symbol: TRIM66

Genes in model organisms:
- Homo sapiens (human): TRIM66
- Mus musculus (house mouse): Trim66
- Rattus norvegicus (rat): Trim66
- Danio rerio (zebrafish): trim66

References:
- Khetchoumian K et al. TIF1delta, a novel HP1-interacting member of the transcriptional intermediary factor 1 (TIF1) family expressed by elongating spermatids. J Biol Chem 279:48329-41 (2004) doi:10.1074/jbc.M404779200
